IMG2 (SGD:S000000667)
GO-CAM causal activity model. Organism: Saccharomyces cerevisiae S288C.

Annotated activities:
- IMG2 acts in mitochondrial translation [curator inference: PMID 12392552]
- IMG2 has structural constituent of ribosome [direct assay: PMID 12392552]
Other statements:
- IMG2 (located in mitochondrion) [high throughput direct assay: PMID 16823961]
- IMG2 (part of mitochondrial large ribosomal subunit) [direct assay: PMID 12392552]